CellML model, repository ModelEngineering/ExplorerSB: Modeling the interactions between osteoblast and osteoclast activities in bone remodeling

Publication: PMID 15234198

This CellML model represents an extension of the core model such that osteoprotegerin (OPG) is being added at a constant rate from day 20 to day 80. The model runs in both OpenCell and COR to recreate the published results. The units are consistent throughout.
ABSTRACT: We propose a mathematical model explaining the interactions between osteoblasts and osteoclasts, two cell types specialized in the maintenance of the bone integrity. Bone is a dynamic, living tissue whose structure and shape continuously evolves during life. It has the ability to change architecture by removal of old bone and replacement with newly formed bone in a localized process called remodeling. The model described here is based on the idea that the relative proportions of immature and mature osteoblasts control the degree of osteoclastic activity. In addition, osteoclasts control osteoblasts differentially depending on their stage of differentiation. Despite the tremendous complexity of the bone regulatory system and its fragmentary understanding, we obtain surprisingly good correlations between the model simulations and the experimental observations extracted from the literature. The model results corroborate all behaviors of the bone remodeling system that we have simulated, including the tight coupling between osteoblasts and osteoclasts, the catabolic effect induced by continuous administration of PTH, the catabolic action of RANKL, as well as its reversal by soluble antagonist OPG. The model is also able to simulate metabolic bone diseases such as estrogen deficiency, vitamin D deficiency, senescence and glucocorticoid excess. Conversely, possible routes for therapeutic interventions are tested and evaluated. Our model confirms that anti-resorptive therapies are unable to partially restore bone loss, whereas bone formation therapies yield better results. The model enables us to determine and evaluate potential therapies based on their efficacy. In particular, the model predicts that combinations of anti-resorptive and anabolic therapies provide significant benefits compared with monotherapy, especially for certain type of skeletal disease. Finally, the model clearly indicates that increasing the size of the pool of preosteoblasts is an essential ingredient for the therapeutic manipulation of bone formation. This model was conceived as the first step in a bone turnover modeling platform. These initial modeling results are extremely encouraging and lead us to proceed with additional explorations into bone turnover and skeletal remodeling.
The original paper reference is cited below:
Modeling the interactions between osteoblast and osteoclast activities in bone remodeling, Vincent Lemaire, Frank L. Tobin, Larry D. Greller, Carolyn R. Cho, and Larry J. Suva, 2004, Journal of Theoretical Biology, 229, 293-309. PubMed ID: 15234198

Component R
  values: R = 0 picomolar
  d(R)/dtime = DR * pi_C - DB / pi_C * R
Component B
  values: B = 0 picomolar
  d(B)/dtime = DB / pi_C * R - kB * B
Component C
  values: C = 0 picomolar
  d(C)/dtime = DC * pi_L - DA * pi_C * C
Component pi_L
  values: k1 = 0.01 second order rate constant, k2 = 10 first order rate constant, k3 = 0.00058 second order rate constant, k4 = 0.017 first order rate constant, K = 10 picomolar, ko = 0.35 first order rate constant, IL = 0 flux, rL = 1000 flux, KOP = 200000 picomole day picomole cells, KLP = 3e+06 picomole picomole cells
  pi_L = k3 / k4 * KLP / 1 * pi_P * B / (1 + k3 * K / k4 + k1 / (k2 * ko) * (KOP / 1 / pi_P * R + Io)) * (1 + IL / rL)
  Io = {200000 if time > 20 and time <= 80; otherwise 0}
Component model_parameters
  values: DA = 0.7 first order rate constant, DC = 0.0021 flux, DR = 0.0007 flux, kB = 0.189 first order rate constant, f0 = 0.05, dB = 0.7 first order rate constant, IP = 0 flux, kP = 86 first order rate constant, C_s = 0.005 picomolar, SP = 250 flux, k5 = 0.02 second order rate constant, k6 = 3 first order rate constant
  DB = f0 * dB
  pi_C = (C + f0 * C_s) / (C + C_s)
  pi_P = (P + P_0) / (P + P_s)
  P = IP / kP
  P_0 = SP / kP
  P_s = k6 / k5